CFAP36 (Homo sapiens): relations recorded in Comparative Toxicogenomics Database

CFAP36 is affected by Arsenic Trioxide [PMID 20458559]; all-trans-retinoic acid [PMID 33167477]; aristolochic acid A [PMID 33212167]; benzo[a]pyrene [PMID 27901495]; cadmium dichloride [PMID 24527689]; cyclosporin A [PMID 20106945, 25562108, 27989131]; dicrotophos [PMID 28302478]; doxorubicin [PMID 29803840]; ivermectin [PMID 32959892]; sunitinib [PMID 31533062]; valproic acid [PMID 29154799].